Pathway figure: RNA decay is an antiviral defense in plants that is counteracted by viral RNA silencing suppressors
Paper: RNA decay is an antiviral defense in plants that is counteracted by viral RNA silencing suppressors. Fangfang Li, et al. PLoS Pathog. 2018 Aug;14(8):e1007228. PMC6101400, F12
Text mining of the figure suggests these Homo sapiens genes: DCP2, ACE, PARN

Caption: After transcription, mRNAs are deadenylated, decapped and degraded by XRN4-mediated 5’–3’ decay or exosome-mediated 3’–5’ degradation. Deadenylated, decapped, or XRN4-partially degraded RNAs facilitate RDR6 to transform ssRNA into dsRNA to degrade the left RNAs by PTGS pathway. Potyviruses encode at least two VSRs: HC-Pro and VPg. HC-Pro interacts with XRN4 to inhibit its slicing activity and VPg disrupts the interaction between NbDCP1 and NbDCP2 by targeting NbDCP2 to the nucleus. As a result, RNA decay-mediated plant defense is compromised. In addition, VPg interacts with SGS3 and mediates its degradation via ubiquitination and autophagy pathways to block RDR6-mediated anti-viral response [].
